Carbon fixation pathways in prokaryotes in Acinetobacter baumannii ATCC 19606 = CIP 70.34 = JCM 6841
Subsystem of Curated model of A. baumannii ATCC 19606 (BioModels MODEL2406250008), a genome-scale metabolic model of Acinetobacter baumannii ATCC 19606 = CIP 70.34 = JCM 6841. It holds 17 reactions and 40 genes.

1. ATP:pyruvate,water phosphotransferase, EC 2.7.9.2
   ATP + Pyruvate + H2O → AMP + Phosphoenolpyruvate + Orthophosphate  (cytoplasm)
   Genes: PROKKA_02477

2. Isocitrate:NADP+ oxidoreductase (decarboxylating), EC 1.1.1.42
   Isocitrate + NADP+ → NADPH + 2-Oxoglutarate + CO2 + H+  (cytoplasm)
   Genes: PROKKA_02091 or PROKKA_02093

3. Succinate:CoA ligase (ADP-forming), EC 6.2.1.5
   ADP + Orthophosphate + Succinyl-CoA ⇌ ATP + Succinate + CoA  (cytoplasm)
   Genes: PROKKA_01888 and PROKKA_01889

4. (S)-malate hydro-lyase (fumarate-forming), EC 4.2.1.2
   Fumarate + H2O ⇌ (S)-Malate  (cytoplasm)
   Genes: PROKKA_02635 or PROKKA_00636

5. (S)-malate:NAD+ oxidoreductase, EC 1.1.1.37, 1.1.1.299
   (S)-Malate + NAD+ ⇌ NADH + Oxaloacetate + H+  (cytoplasm)
   Genes: PROKKA_01623

6. Acetyl-CoA:oxaloacetate C-acetyltransferase (thioester-hydrolysing), EC 2.3.3.1
   Acetyl-CoA + H2O + Oxaloacetate → CoA + Citrate  (cytoplasm)
   Genes: PROKKA_01880 or PROKKA_01030

7. 5,10-methylenetetrahydrofolate:NADP+ oxidoreductase, EC 1.5.1.5
   5,10-Methylenetetrahydrofolate + NADP+ ⇌ 5,10-Methenyltetrahydrofolate + NADPH  (cytoplasm)
   Genes: PROKKA_01925

8. 5,10-Methenyltetrahydrofolate 5-hydrolase (decyclizing), EC 3.5.4.9
   5,10-Methenyltetrahydrofolate + H2O → 10-Formyltetrahydrofolate + H+  (cytoplasm)
   Genes: PROKKA_01925

9. Propanoyl-CoA:carbon-dioxide ligase (ADP-forming), EC 6.4.1.3
   ATP + Propanoyl-CoA + HCO3- → ADP + Orthophosphate + (S)-Methylmalonyl-CoA  (cytoplasm)
   Genes: PROKKA_01636

10. (S)-3-Hydroxybutanoyl-CoA:NAD+ oxidoreductase, EC 1.1.1.35
   (S)-3-Hydroxybutanoyl-CoA + NAD+ ⇌ Acetoacetyl-CoA + NADH + H+  (cytoplasm)
   Genes: PROKKA_03590 or PROKKA_02492 or PROKKA_00821

11. (S)-3-hydroxybutanoyl-CoA hydro-lyase, EC 4.2.1.17
   (S)-3-Hydroxybutanoyl-CoA ⇌ Crotonoyl-CoA + H2O  (cytoplasm)
   Genes: PROKKA_00996 or PROKKA_00568 or PROKKA_03338 or PROKKA_03672 or PROKKA_03728 or PROKKA_03089 or PROKKA_01638 or PROKKA_02023 or PROKKA_03742 or PROKKA_03721 or PROKKA_03671 or PROKKA_00204 or PROKKA_00821 or PROKKA_00997

12. 3-Hydroxypropionyl-CoA hydro-lyase, EC 4.2.1.17, 4.2.1.116
   3-Hydroxypropionyl-CoA ⇌ Propenoyl-CoA + H2O  (cytoplasm)
   Genes: PROKKA_00997 or PROKKA_00568 or PROKKA_03338 or PROKKA_03672 or PROKKA_03728 or PROKKA_03089 or PROKKA_01638 or PROKKA_02023 or PROKKA_03742 or PROKKA_03721 or PROKKA_03671 or PROKKA_00204 or PROKKA_00996 or PROKKA_00821

13. 3-hydroxypropionate:NADP+ oxidoreductase, EC 1.1.1.298, 1.1.1.-
   NADP+ + 3-Hydroxypropanoate ⇌ NADPH + H+ + 3-Oxopropanoate  (cytoplasm)
   Genes: PROKKA_02055

14. acetyl-CoA:phosphate acetyltransferase, EC 2.3.1.8
   Acetyl-CoA + Orthophosphate ⇌ Acetyl phosphate + CoA  (cytoplasm)
   Genes: PROKKA_00635

15. ATP:acetate phosphotransferase, EC 2.7.2.1, 2.7.2.15
   Acetyl phosphate + ADP → Acetate + ATP  (cytoplasm)
   Genes: PROKKA_00634

16. Acetate:CoA ligase (AMP-forming), EC 6.2.1.1
   ATP + Acetate + CoA → AMP + Diphosphate + Acetyl-CoA  (cytoplasm)
   Genes: PROKKA_02495 or PROKKA_01207 or PROKKA_00999

17. Acetyl-CoA:carbon-dioxide ligase (ADP-forming), EC 6.4.1.2
   Acetyl-CoA + ATP + HCO3- → Malonyl-CoA + ADP + Orthophosphate  (cytoplasm)
   Genes: (PROKKA_02610 or PROKKA_01722 or PROKKA_02609 or PROKKA_00534) and (PROKKA_03741 or PROKKA_02609 or PROKKA_03601)

Genes: PROKKA_02477, PROKKA_00635, PROKKA_02495, PROKKA_01207, PROKKA_00999, PROKKA_02091, PROKKA_02093, PROKKA_00634, PROKKA_01623, PROKKA_01880, PROKKA_01030, PROKKA_01888, PROKKA_01889, PROKKA_02610, PROKKA_01722, PROKKA_02609, PROKKA_00534, PROKKA_03741, PROKKA_03601, PROKKA_02635, PROKKA_00636, PROKKA_01925, PROKKA_01636, PROKKA_03590, PROKKA_02492, PROKKA_00821, PROKKA_00996, PROKKA_00568, PROKKA_03338, PROKKA_03672, PROKKA_03728, PROKKA_03089, PROKKA_01638, PROKKA_02023, PROKKA_03742, PROKKA_03721, PROKKA_03671, PROKKA_00204, PROKKA_00997, PROKKA_02055